Causal activity model. Organism: Mus musculus.

1. activity of Hs3st3a1 [PMID 38944161]
   is causally upstream of or within podocyte differentiation [PMID 38944161]

2. activity of Hs3st3b1 [PMID 38944161]
   is causally upstream of or within podocyte differentiation [PMID 38944161]

3. activity of Hs3st3a1 [PMID 38944161]
   is causally upstream of or within step 4 (urea metabolic process) [PMID 38944161]

4. urea metabolic process
   occurs in: blood [PMID 38944161]

5. activity of Hs3st3b1 [PMID 38944161]
   is causally upstream of or within kidney morphogenesis [PMID 38944161]

6. activity of Hs3st3b1 [PMID 38944161]
   is causally upstream of or within glomerulus development [PMID 38944161]

7. activity of Hs3st3a1 [PMID 38944161]
   is causally upstream of or within glomerulus development [PMID 38944161]

8. activity of Hs3st3a1 [PMID 38944161]
   is causally upstream of or within step 9 (sulfation) [PMID 38944161]

9. sulfation
   occurs in: kidney cell [PMID 38944161]

10. activity of Hs3st3b1 [PMID 38944161]
   is causally upstream of or within step 11 (sulfation) [PMID 38944161]

11. sulfation
   occurs in: kidney cell [PMID 38944161]

12. activity of Hs3st3a1 [PMID 38944161]
   is causally upstream of or within heparin proteoglycan metabolic process [PMID 38944161]

13. activity of Hs3st3b1 [PMID 38944161]
   is causally upstream of or within heparin proteoglycan metabolic process [PMID 38944161]

14. activity of Hs3st3b1 [PMID 38944161]
   is causally upstream of or within step 15 (urea metabolic process) [PMID 38944161]

15. urea metabolic process
   occurs in: blood [PMID 38944161]

16. activity of Hs3st3a1 [PMID 38944161]
   is causally upstream of or within glomerular basement membrane development [PMID 38944161]

17. activity of Hs3st3b1 [PMID 38944161]
   is causally upstream of or within glomerular basement membrane development [PMID 38944161]

Gene products: Hs3st3a1, Hs3st3b1

Model: Hs3st3a1, Hs3st3b1 mouse PMID:38944161